GW 7647
Gallus gallus, Comparative Toxicogenomics Database, MeSH C453899

GW 7647 results in increased expression of mRNA:
- ACAA1, ACOX1, CPT1A, CYP4B1, EHHADH (PMID 22465071)

GW 7647 results in decreased expression of mRNA:
- FABP1 (PMID 22465071)
